MNXR116395: RXN-10477.c

Reaction: L-thyroxine + [unspecified degradation products] = L-thyroxine residue + H2O
Not balanced or not checked.

The same reaction in each source database:
- MetaCyc RXN-10477: a [thyroglobulin]-L-thyroxine + H2O => L-thyroxine + [unspecified degradation products]
- ModelSEED rxn20950 (RXN-10477.c): H2O + Thyroglobulin-L-thyroxines = 3,3',5,5'-tetraiodo-L-thyronine + Unspecified-Degradation-Products
- ModelSEED rxn20951 (RXN-10477.l): H2O + Thyroglobulin-L-thyroxines = 3,3',5,5'-tetraiodo-L-thyronine + Unspecified-Degradation-Products
